L-tyrosine Degradation (MetaCyc pathway class)

ModelSEED biochemistry holds 17 reactions in this class.

Broader classes: Proteinogenic Amino Acid Degradation; Amino Acid Degradation; Degradation/Utilization/Assimilation

Pathways whose reactions all fall in this class (6):
- 4-hydroxyphenylpyruvate biosynthesis (1 reactions)
- L-tyrosine degradation I (5 reactions)
- L-tyrosine degradation II (3 reactions)
- L-tyrosine degradation III (5 reactions)
- L-tyrosine degradation IV (to 4-methylphenol) (4 reactions)
- L-tyrosine degradation V (Stickland reaction) (6 reactions)